Schema of “signaling” pathways for CS effects
Preeclampsia: Cardiotonic Steroids, Fibrosis, Fli1 and Hint to Carcinogenesis. Natalia I. Agalakova, et al. Int J Mol Sci. 2021 Feb;22(4):1941. PMC7920043, F1

Schema of “signaling” pathways for CS effects. The “signaling” pathway involves the association of Src with the Na/K-ATPase. Binding of the CS to the Na/K-ATPase activates Src, which transactivates the epidermal growth factor receptor (EGFR) and phospholipase C (PLC). This leads to a generation of cascades that involve the generation of PKC-δ and activation of Fli1 or the activation of TGF-β and SMAD and finally the activation of collagen-1 and fibrosis.

Candidate Homo sapiens genes, from OCR of the figure and alias matching: EGFR, SMAD2, SMAD5, SMAD3, SMAD4
